MNXR132532: type 1 galactoside alpha-(1,2)-fucosyltransferase

Reaction: GDP (MNXM1103285) + 1,6-beta-D-Galactosyl-(alpha-1,2-L-fucosyl)-N-acetyl-D-galactosamine (MNXM165436) = GDP-L-fucose (MNXM1364175) + beta-D-Galactosyl-1,6-N-acetyl-beta-D-galactosamine (MNXM167285)
Not balanced or not checked.
Compounds:
- GDP (MNXM1103285; chebi:58189), C10H12N5O11P2, charge -3, SMILES NC1=NC2=C(N=CN2[C@@H]2O[C@H](COP(=O)([O-])OP(=O)([O-])[O-])[C@@H](O)[C@H]2O)C(=O)N1
- 1,6-beta-D-Galactosyl-(alpha-1,2-L-fucosyl)-N-acetyl-D-galactosamine (MNXM165436; sabiorkM:29717)
- GDP-L-fucose (MNXM1364175; chebi:17009), C16H25N5O15P2, charge 0, SMILES C[C@@H]1OC(OP(=O)(O)OP(=O)(O)OC[C@H]2O[C@@H](N3C=NC4=C3N=C(N)NC4=O)[C@H](O)[C@@H]2O)[C@@H](O)[C@H](O)[C@@H]1O
- beta-D-Galactosyl-1,6-N-acetyl-beta-D-galactosamine (MNXM167285; sabiorkM:29718)
EC numbers: 2.4.1.69 (type 1 galactoside alpha-(1,2)-fucosyltransferase)

The same reaction in each source database:
- SABIO-RK 14003: GDP-L-fucose + beta-D-Galactosyl-1,6-N-acetyl-beta-D-galactosamine = GDP + 1,6-beta-D-Galactosyl-(alpha-1,2-L-fucosyl)-N-acetyl-D-galactosamine
